RHO GTPases Activate NADPH Oxidases

Organism: Homo sapiens
Source: Reactome R-HSA-5668599

Part of: RHO GTPase Effectors

NADPH oxidases (NOX) are membrane-associated enzymatic complexes that use NADPH as an electon donor to reduce oxygen and produce superoxide (O2-) that serves as a secondary messenger (Brown and Griendling 2009).
NOX2 complex consists of CYBB (NOX2), CYBA (p22phox), NCF1 (p47phox), NCF2 (p67phox) and NCF4 (p40ohox). RAC1:GTP binds NOX2 complex in response to VEGF signaling by directly interracting with CYBB and NCF2, leading to enhancement of VEGF-signaling through VEGF receptor VEGFR2, which plays a role in angiogenesis (Price et al. 2002, Bedard and Krause 2007). RAC2:GTP can also activate the NOX2 complex by binding to CYBB and NCF2, leading to production of superoxide in phagosomes of neutrophils which is necessary fo the microbicidal activity of neutrophils (Knaus et al. 1991, Roberts et al. 1999, Kim and Dinauer 2001, Jyoti et al. 2014).
NOX1 complex (composed of NOX1, NOXA1, NOXO1 and CYBA) and NOX3 complex (composed of NOX3, CYBA, NCF1 amd NCF2 or NOXA1) can also be activated by binding to RAC1:GTP to produce superoxide (Cheng et al. 2006, Miyano et al. 2006, Ueyama et al. 2006).
Evidence (PubMed): 10072071, 1660188, 16636067, 16507994, 11896053, 23875749, 16762923, 19628035, 17237347, 11145705

Steps, following the curated links (steps without a link are placed after those that make their inputs):

Step 1: p38 MAPK phosphorylates NCF1 at Ser345
In resting cells, the neutrophil cytosolic factor 1 (NCF1, also known as p47phox), NCF2 (p67phox), and NCF4 (p40phox) are located in the cytosol where they associate in a trimer complex with a 1:1:1 stoichiometry through specific domains (Groemping Y & Rittinger K 2005; El-Benna J et al. 2005; Park JW et al. 1994; Lapouge K et al. 2002; El-Benna J et al. 2016). However, NCF1 may also exist separately from the trimer (El-Benna J et al. 2016). In the resting state, two SH3 domains of NCF1 (p47phox) bind the auto‐inhibitory region (AIR; amino acids 292‐340) to keep NCF1 in a closed auto‐inhibited state, preventing its binding to p22phox and therefore NOX2 activation (Groemping Y et al. 2003; Yuzawa S et al. 2004; El-Benna J et al. 2016). Priming of neutrophils by several agents such as GM‐CSF, TNFα, PAF, LPS and CL097, a TLR7/8 agonist, induces partial phosphorylation of NCF1 (Makni-Maalej K et al. 2015; Dang PM et al. 1999; Dewas C et al. 2003; DeLeo FR et al. 1998). Mass spectrometry analysis of NCF1 identified Ser345 as the phosphorylated site in human neutrophils primed by TNFα and GM‐CSF (Dang PMC et al. 2006). Site‐directed mutagenesis of Ser345 and use of a competitive inhibitory peptide containing the Ser345 sequence have demonstrated that this step is critical for the priming of ROS production in human neutrophils (Dang PMC et al. 2006). Further, inhibitors of the p38 MAPK abrogated TNF-alpha- and TLR8 agonist-induced phosphorylation of Ser345 (Dang PMC et al. 2006; Makni-Maalej K et al. 2015).
NCF1:NCF2:NCF4 + ATP -> p-S-345-NCF1:NCF2:NCF4 + ADP
Location: cytosol
Catalyst: p-p38 MAPK alpha/beta, protein serine/threonine kinase activity (EC 2.7.11.-)
Where:
  NCF1:NCF2:NCF4 = complex of NCF1, NCF2, NCF4
  p-S-345-NCF1:NCF2:NCF4 = complex of NCF2, NCF4, p-S345-NCF1
  p-S345-NCF1: with O-phospho-L-serine at 345
  p-p38 MAPK alpha/beta = any of p-T180,Y182-MAPK11, p-T180,Y182-MAPK14
  p-T180,Y182-MAPK11: with O-phospho-L-threonine at 180, O4'-phospho-L-tyrosine at 182
  p-T180,Y182-MAPK14: with O-phospho-L-threonine at 180, O4'-phospho-L-tyrosine at 182
Evidence (PubMed): 27558335, 16778989, 15588255, 10400704, 15147273, 15995580, 12732142, 8130204, 14530365, 25877926, 11796733, 9435318
Leads to: step 3

Step 2: MAPK1 or MAPK3 phosphorylates NCF1 at Ser345
In resting cells, the NADPH oxidase components, NCF1 (p47phox), NCF2 (p67phox), and NCF4 (p40phox) are located in the cytosol where they associate in a trimer complex with a 1:1:1 stoichiometry through specific domains (Groemping Y & Rittinger K 2005; El-Benna J et al. 2005; Park JW et al. 1994; Lapouge K et al. 2002; El-Benna J et al. 2016). However, NCF1 may also exist separately from the trimer (El-Benna J et al. 2016). In the resting state, two SH3 domains of NCF1 (p47phox) bind the auto‐inhibitory region (AIR; amino acids 292‐340) to keep NCF1 in a closed auto‐inhibited state, preventing its binding to p22phox and therefore NOX2 activation (Groemping Y et al. 2003; Yuzawa S et al. 2004; El-Benna J et al. 2016). Priming of neutrophils by several agents such as GM‐CSF, TNFα, PAF, LPS and CL097, a TLR7/8 agonist, induces partial phosphorylation of NCF1 (Makni-Maalej K et al. 2015; Dang PM et al. 1999; Dewas C et al. 2003; DeLeo FR et al. 1998). Mass spectrometry analysis of NCF1 identified Ser345 as the phosphorylated site in neutrophils primed by TNFα and GM‐CSF, and site‐directed mutagenesis of Ser345 and use of a competitive inhibitory peptide containing the Ser345 sequence have demonstrated that this step is critical for the priming of ROS production in human neutrophils (Dang PMC et al. 2006). Further, inhibitors of the MAPK1 and MAPK3 (ERK1/2) pathway abrogated GM-CSF-induced phosphorylation of Ser345 (Dang PMC et al. 2006).
NCF1:NCF2:NCF4 + ATP -> p-S-345-NCF1:NCF2:NCF4 + ADP
Location: cytosol
Catalyst: p-ERK dimer, MAP kinase activity (EC 2.7.11.24)
Where:
  p-ERK dimer = any of phospho-ERK-1 dimer, p-T185,Y187 MAPK1 dimer
  phospho-ERK-1 dimer = complex of 2 p-T202,Y204-MAPK3
  p-T202,Y204-MAPK3: with O-phospho-L-threonine at 202, O4'-phospho-L-tyrosine at 204
  p-T185,Y187 MAPK1 dimer = complex of 2 p-T185,Y187-MAPK1
  p-T185,Y187-MAPK1: with O-phospho-L-threonine at 185, O4'-phospho-L-tyrosine at 187
Evidence (PubMed): 27558335, 16778989, 15588255, 10400704, 15147273, 15995580, 12732142, 8130204, 11796733, 25877926, 14530365, 9435318
Leads to: step 3

Step 3: PIN1 binds p-S345-NCF1
Priming agents such as tumor necrosis factor-α (TNFα) and toll like receptor 7 (TLR7)/TLR8 agonists induced the activation of the peptidyl-prolyl cis/trans isomerase PIN1 in human neutrophils (Boussetta T et al. 2010; Makni-Maalej K et al. 2015). PIN1 is an enzyme that binds to phosphorylated Ser‐Pro or Thr‐Pro sequences, and subsequently catalyzes their conformational changes (Liou YC et al. 2011). In intact neutrophils, PIN1 was found to bind to the neutrophil cytosol factor 1 (NCF1 or p47phox) via the phosphorylated residue of Ser345 (Boussetta T et al. 2010). PIN1 then catalyzed a conformational change of NCF1 that facilitated subsequent phosphorylation of the protein on other sites by protein kinase C (PKC) (Boussetta T et al. 2010; El-Benna J et al. 2016). Extensive phosphorylation of the subunit NCF1 (p47phox) occurs during the activation of the NADPH oxidase (NOX2) in intact cells.
p-S-345-NCF1:NCF2:NCF4 + PIN1 -> PIN1:p-S-345-NCF1:NCF2:NCF4
Location: cytosol
Catalyst: PIN1, peptidyl-prolyl cis-trans isomerase activity (EC 5.2.1.8)
Where:
  PIN1:p-S-345-NCF1:NCF2:NCF4 = complex of NCF2, NCF4, PIN1, p-S345-NCF1
Evidence (PubMed): 27558335, 21852138, 20956805, 25877926
Leads to: step 4

Step 4: PKC phosphorylates NCF1
Neutrophil cytosolic factor 1 (NCF1, also known as p47phox) is a component of the NADPH oxidase (NOX2) complex, which consists of six subunits (Groemping Y et al. 2003; El-Benna J et al. 2005). Two of these subunits, p22phox and gp91phox, are integral membrane proteins and form a heterodimeric flavocytochrome that constitutes the catalytic core of the enzyme. The remaining oxidase components reside in the cytosol and include the small GTPase Rac, as well as a complex of NCF4 (p40phox), NCF1, and NCF2 (p67phox) (Groemping Y et al. 2003; El-Benna J et al. 2005). In the resting state, the interaction of NCF1 (p47phox) with p22phox, and thereby translocation and NADPH oxidase activation, is prevented by an auto-inhibited conformation of NCF1 (Groemping Y et al. 2003; Yuzawa S et al. 2004). This is believed to arise from an intramolecular interaction of the SH3 domains with the C-terminal auto‐inhibitory region (AIR) (amino acids 292‐340) of NCF1 to keep the protein ‘locked’ (Groemping Y et al. 2003; El Benna J et al. 2016). Priming induced by TNF-α or GM-CSF induces NCF1 phosphorylation on Ser345, activation of the proline isomerase PIN1, which binds to NCF1 to induce conformational changes (Boussetta T et al. 2010). This process facilitates extensive phosphorylation of NCF1 by PKC on other sites and induces full opening of NCF1 (Boussetta T et al. 2010). Phosphorylation studies showed that p47phox is phosphorylated on serines located between Ser303 and Ser379 (El Benna J et al. 1994; 2009). Most of these sites correspond to PKC consensus phosphorylation sites, and PKCα, -β, -δ and -ζ were all shown to phosphorylate NCF1 (p47phox) in vitro or in human neutrophil‐like HL‐60 cells (Dang PM et al. 2001; Fontayne A et al. 2002; Belambri SA et al. 2018). In vitro studies also showed that phosphorylation of p47phox induced its binding to the proline rich region (PRR) of p22phox and enhanced the binding of NCF2 (p67phox) to gp91phox (Fontayne A et al. 2002; Dang PMC et al. 2002; Boussetta T et al. 2010).
The Reactome event depicts the PKC-mediated phosphorylation of NCF1 on Ser303, Ser304, Ser320, Ser328, Ser348. However, NCF1 becomes phosphorylated by PKCs on multiple sites and the number of sites is not defined.
PIN1:p-S-345-NCF1:NCF2:NCF4 + 5 ATP -> 5 ADP + PIN1:p-S-6S-NCF1:NCF2:NCF4
Location: cytosol
Catalyst: p-PKCA,p-PKCB,p-PKCZ,p-PKCD, diacylglycerol-dependent serine/threonine kinase activity (EC 2.7.11.13)
Where:
  PIN1:p-S-6S-NCF1:NCF2:NCF4 = complex of NCF2, NCF4, PIN1, p-6S-NCF1
  p-6S-NCF1: with O-phospho-L-serine at 303, O-phospho-L-serine at 304, O-phospho-L-serine at 320, O-phospho-L-serine at 328, O-phospho-L-serine at 345, O-phospho-L-serine at 348
  p-PKCA,p-PKCB,p-PKCZ,p-PKCD = any of p-T410-PRKCZ, p-T497-PRKCA, p-T500-PRKCB, p-T507-PRKCD
  p-T410-PRKCZ: with O-phospho-L-threonine at 410
  p-T497-PRKCA: with O-phospho-L-threonine at 497
  p-T500-PRKCB: with O-phospho-L-threonine at 500
  p-T507-PRKCD: with O-phospho-L-threonine at 507
Evidence (PubMed): 27558335, 12056906, 19372727, 11917128, 15147273, 15995580, 20956805, 12732142, 8089108, 11145703, 29757466

Step 5: NADPH oxidase 2 (NOX2) complex binds RAC1
Direct interaction between recombinant GTP-bound human RAC1 and human NCF2 (p67phox), a component of the NOX2 complex, leads to the activation of the NOX2 complex (Price et al. 2002). NADPH oxidase (NOX) proteins are membrane-associated, multiunit enzymes that catalyze the reduction of oxygen using NADPH as an electron donor. NOX proteins produce superoxide (O2.-) via a single electron reduction (Brown & Griendling 2009). Superoxide molecules function as second messengers to stimulate diverse redox signaling pathways linked to various functions including angiogenesis. VEGF specifically stimulates superoxide production via RAC1 dependent activation of NOX2 complex. VEGF rapidly activates RAC1 and promotes translocation of RAC1 from cytosol to the membrane. At the membrane RAC1 interacts with the NOX enzyme complex via a direct interaction with NOX2 (gp91phox or CYBB) followed by subsequent interaction with the NCF2 (Neutrophil cytosol factor 2) or p67phox subunit and this makes the complex active (reviewed in Bedard & Krause 2007). O2.- derived from Rac1-dependent NOX2 are involved in oxidation and inactivation of protein tyrosine phosphatases (PTPs) which negatively regulate VEGFR2, thereby enhancing VEGFR2 autophosphorylation, and subsequent redox signaling linked to angiogenic responses such as endothelial cell proliferation and migration (reviewed in Ushio-Fukai 2006, 2007).
RAC1:GTP + NOX2 complex -> NOX2 complex:RAC1:GTP
Location: plasma membrane
Where:
  RAC1:GTP = complex of GTP, RAC1
  NOX2 complex = complex of NCF1, NCF2, NCF4, Cytochrome b-245
  Cytochrome b-245 = complex of ferroheme, FAD(3-), CYBB, CYBA
  ferroheme = ferroheme b(2-)
  NOX2 complex:RAC1:GTP = complex of RAC1:GTP, NOX2 complex
Evidence (PubMed): 11896053, 19628035, 16781692, 17237347, 17511588
Follows, from another pathway: DOCK180:ELMO exchanges GTP for GDP, activating RAC1 (in VEGFA-VEGFR2 Pathway); VAV exchanges GTP for GDP on RAC1, activating it (in VEGFA-VEGFR2 Pathway)
Leads to: step 6

Step 6: NADPH oxidase 2 generates superoxide from oxygen
The activated NOX2 complex generates superoxide (O2.-) by transferring an electron from NADPH in the cytosol to oxygen on the luminal or extracellular space (Bedard & Krause 2007).
NADPH [cytosol] + 2 O2 [extracellular region] -> H+ [cytosol] + 2 O2.- [extracellular region] + NADP+ [cytosol]
Catalyst: NOX2 complex:RAC1:GTP [plasma membrane], superoxide-generating NAD(P)H oxidase activity (EC 1.6.3)
Where:
  O2.- = superoxide
Evidence (PubMed): 17237347

Step 7: RAC1:GTP binds NOX1 complex
Activated RAC1 (RAC1:GTP) binds NADPH oxidase NOX1 complex composed of NOX1, NOXA1, NOXO1 and CYBA (p22phox). RAC1 directly interacts with a conserved region in NOX1 and with tetratricopeptide repeats in NOXA1 (Takeya et al. 2003, Park et al. 2006, Cheng et al. 2006, Miyano et al. 2006, Kao et al. 2008)
RAC1:GTP + NOX1 Complex -> NOX1 complex:RAC1:GTP
Location: plasma membrane
Where:
  NOX1 Complex = complex of CYBA, NOX1, NOXO1, NOXA1
  NOX1 complex:RAC1:GTP = complex of RAC1:GTP, NOX1 Complex
Evidence (PubMed): 18347018, 12716910, 16329988, 16636067, 16762923

Step 8: NOX1 complex:RAC1:GTP generates superoxide from oxygen
The activity of the non-phagocytic NADPH oxidase 1 (NOX1) complex, composed of NOX1, NOXA1, NOXO1 and CYBA, is greatly enhanced upon RAC1:GTP binding, resulting in production of the superoxide O2- which can serve as a second messenger (Takeya et al. 2003, Miyano et al. 2006, Park et al. 2006, Cheng et al. 2006).
NADPH [cytosol] + 2 O2 [extracellular region] -> H+ [cytosol] + 2 O2.- [extracellular region] + NADP+ [cytosol]
Catalyst: NOX1 complex:RAC1:GTP [plasma membrane], superoxide-generating NAD(P)H oxidase activity (EC 1.6.3)
Evidence (PubMed): 12716910, 16329988, 16636067, 16762923

Step 9: RAC2:GTP binds NOX2 complex
In neutrophils, RAC2 regulates NADPH oxidase NOX2 complex (Knaus et al. 1991, Kim et al. 2001) which consists of CYBB (NOX2), CYBA (p22phox), NCF1 (p47phox), NCF2 (p67phox) and NCF4 (p40phox). GTP-bound RAC2 binds to a conserved region of CYBB and tetratricopeptide repeats of NCF2 (Koga et al. 1999, Lapouge et al. 2000, Kao et al. 2008).
RAC2:GTP + NOX2 complex -> NOX2 complex:RAC2:GTP
Location: phagocytic vesicle membrane
Where:
  RAC2:GTP = complex of RAC2, GTP
  NOX2 complex:RAC2:GTP = complex of RAC2:GTP, NOX2 complex
Evidence (PubMed): 18347018, 10455184, 1660188, 11090627, 11145705
Leads to: step 11, step 10
Leads on, in another pathway, to: NOX2 generates superoxide anion from oxygen (in ROS and RNS production in phagocytes)

Step 10: S100A8:S100A9:AA:Ca(2+) binds NOX2 complex
Ca(2+) flux across the phagosomal membrane influences NADPH oxidase activity and ROS production. Phagocytic engagement of Fc gamma receptor (FcγR) or complement receptor 3 (CR3) activate phosphatidylinositol-4,5-bisphosphate 3-kinase (PI3K), leading to the formation of PI(3,4,5)P3. This phospholipid participates in the activation of phospholipase γ C (PLCγ) and phospholipase D (PLD)-mediated downstream signaling pathways. The generation of IP3 by PLCγ triggers Ca(2+) release from intracellular stores (endoplasmic reticulum, ER) via the opening of IP3 receptors (IP3-R). PLD is involved in the process of sphingosine kinase-produced sphingosine 1-phosphate (S1P), leading to the depletion of intracellular Ca(2+) stores. The emptying of intracellular Ca2+ stores induces the activation of the Ca(2+) sensor stromal interaction molecule-1 (STIM1), which, in turn, activates calcium release-activated calcium channel protein 1 (ORAI1) at the plasma membrane and extracellular Ca(2+) entry. The resulting elevation of Ca(2+) mediates the recruitment of the cytosolic Ca(2+)-activated regulators S100A8 (also know as migration inhibitory factor-related proteins 8 (MRP8)) and S100A9 (MRP14) to the phagosomal membrane (Berthier S et al. 2003, 2012; Steinckwich N et al. 2011; Bréchard S et al. 2013). The translocation of S100A8:S100A9 allows the transfer of S100A9-binding arachidonic acid (AA) to cytochrome b558, favoring the conformational change of cytochrome b558 and promoting intraphagosomal NADPH oxidase activation and ROS production (Berthier S et al. 2003, 2012; Doussiere J et L. 2002; Kerkhoff C et al. 2005; Steinckwich N et al. 2011; Bréchard S et al. 2013 ). S100A8 & S100A9 exist mainly as a S100A8:S100A9 heterodimer which is termed calprotectin based on its role in innate immunity (Korndorfer IP et al. 2007). Ca(2+) is also known to stimulate formation of higher order oligomers of S100 proteins, including S100A8/S100A9 tetramers (Leukert N et al. 2006; Korndörfer IP et al. 2007). In addition, calprotectin has been shown to inhibit bacterial growth through chelation of extracellular manganese Mn(2+), zinc Zn(2+) and possibly iron Fe(2+) and thus restricting metal-ion availability during infection (Damo SM et al. 2013; Hayden JA et al. 2013; Brophy MB et al. 2013; Gagnon DM et al. 2015).
NOX2 complex:RAC2:GTP [phagocytic vesicle membrane] + S100A8:S100A9:AA:Ca2+ [cytosol] -> NOX2 complex:S100A8:S100A9:Ca2+ [phagocytic vesicle membrane]
Where:
  S100A8:S100A9:AA:Ca2+ = complex of 4 Ca2+, AA, 2 calprotectin
  AA = arachidonate
  calprotectin = complex of S100A9, S100A8
  NOX2 complex:S100A8:S100A9:Ca2+ = complex of NOX2 complex:RAC2:GTP, S100A8:S100A9:AA:Ca2+
Evidence (PubMed): 23276281, 12084065, 22808130, 22867131, 25597447, 24245608, 12719414, 23980663, 23431180, 16690079, 15642721, 17553524, 21239714

Step 11: Production of phagocyte oxygen radicals by NOX2 complex bound to RAC2:GTP
RAC2:GTP-bound NOX2 complex, consisting of CYBB (NOX2), CYBA (p22phox), NCF1 (p47phox), NCF2 (p67phox) and NCF4 (p40phox), acts as an NADPH oxidase to produce superoxide anion O2- in phagosomes of neutorphils, enabling microbicidal activity of neutrophils (Knaus et al. 1991, Kim et al. 2001, Kao et al. 2008, Anderson et al. 2010, Jyoti et al. 2014). Rac2 knockout mice have dramatically reduced NADPH oxidase activity (Roberts et al. 1999). Phosphorylation of NOX2 complex components NCF1 (el Benna et al. 1994), NCF2 (Zhao et al. 2005) and NCF4 (Bouin et al. 1998) contributes to the activation of the phagosomal NADPH oxidase.
NADPH [cytosol] + 2 O2 [phagolysosome] -> 2 O2.- [phagolysosome] + H+ [cytosol] + NADP+ [cytosol]
Catalyst: NOX2 complex:RAC2:GTP [phagocytic vesicle membrane], superoxide-generating NAD(P)H oxidase activity (EC 1.6.3)
Activators (+): PI3P [cytosol] | NOX2 complex:S100A8:S100A9:Ca2+ [phagocytic vesicle membrane]
Where:
  PI3P = 1-phosphatidyl-1D-myo-inositol 3-phosphate(3-)
Evidence (PubMed): 18347018, 9804763, 10072071, 1660188, 15591124, 8089108, 20813901, 23875749, 11145705

Step 12: RAC1:GTP binds NOX3 complex
Activated RAC1 (RAC1:GTP) binds to the NADPH oxidase NOX3 complex, consisting of NOX3, CYBA (p22phox), NCF1 (p47phox) and NCF2 (p67phox) or NOXA1. RAC1 directly interacts with a conserved region of NOX3 and with tetratricopeptide repeats of NCF2 or NOXA1 (Ueyama et al. 2006, Miyano and Sumimoto 2007, Kao et al. 2008).
RAC1:GTP + NOX3 Complex -> NOX3 complex:RAC1:GTP
Location: plasma membrane
Where:
  NOX3 Complex = complex of NCF2,NOXA1, NCF1, NOX3, CYBA
  NCF2,NOXA1 = any of NCF2, NOXA1
  NOX3 complex:RAC1:GTP = complex of RAC1:GTP, NOX3 Complex
Evidence (PubMed): 18347018, 16507994, 17583407
Leads to: step 13

Step 13: NOX3 complex:RAC1:GTP generates superoxide from oxygen
While NOX3:CYBA complex has constitutive NADPH oxidase activity, the presence of NCF1, NCF2 or NOXA1 and RAC1:GTP enhances the production of superoxide O2- by the NOX3:CYBA complex. When NCF1 is replaced with NOXO1, RAC1:GTP becomes dispensible for the full activation of the NOX3 complex (Ueno et al. 2005, Ueyama et al. 2006, Miyano and Sumimoto 2007, Kao et al. 2008)
NADPH [cytosol] + 2 O2 [extracellular region] -> H+ [cytosol] + 2 O2.- [extracellular region] + NADP+ [cytosol]
Catalyst: NOX3 complex:RAC1:GTP [plasma membrane], superoxide-generating NAD(P)H oxidase activity (EC 1.6.3)
Evidence (PubMed): 18347018, 15824103, 16507994, 17583407

Step 14: PIK3C3:PIK3R4 phosphorylates PI to PI3P
1-phosphatidyl-1D-myo-inositol 3-phosphate (PI3P) is generated largely by the Class III PI3 kinase Phosphatidylinositol 3-kinase catalytic subunit type 3 (PIK3C3, Vps34), which is found in intracellular membrane complexes with Phosphoinositide 3-kinase regulatory subunit 4 (PIK3R4, Vps150), necessary for catalytic activity, localization and stability (Florey & Overholtzer 2012, Raiborg et al. 2013). These core subunits are frequently associated with other partners such as Rab5, Beclin-1 and UVRAG.
PI3P strongly upregulates phagosomal NADPH oxidase activity (Hawkins et al. 2010). This effect is mediated by PI3P binding to the PX domain of Neutrophil cytosol factor 4 (NCF4, p40phox), a component of the NOX2 complex. PI3P controls ROS production by regulating the presence of NCF4 and NCF2 (p67phox) at the phagosomal membrane (Song ZM et al. 2017).
PI + ATP -> PI3P + ADP
Location: cytosol
Catalyst: PIK3C3:PIK3R4 [phagocytic vesicle membrane], 1-phosphatidylinositol-3-kinase activity (active unit: PIK3C3) (EC 2.7.1.137)
Where:
  PI = 1-phosphatidyl-1D-myo-inositol(1-)
  PIK3C3:PIK3R4 = complex of PIK3C3, PIK3R4
Evidence (PubMed): 22608991, 20473789, 23289851, 28096301

Members (24): CYBA, CYBB, MAPK1, MAPK11, MAPK14, MAPK3, NCF1, NCF2, NCF4, NOX1, NOX3, NOXA1, NOXO1, PIK3C3, PIK3R4, PIN1, PRKCA, PRKCB, PRKCD, PRKCZ, RAC1, RAC2, S100A8, S100A9